Caption: The 5-LO pathway: biosynthesis, signaling, and effect on cardiovascular system. 5-Lipoxygenase (5-LO), leukotriene (LT), cytosolic phospholipase A2 (cPLA2), arachidonic acid (AA), 5-LO-activating protein (FLAP), multidrug resistance protein-1 (MRP1), endothelial cells (ECs), and smooth muscle cells (SMCs).
Paper: Role of the Cysteinyl Leukotrienes in the Pathogenesis and Progression of Cardiovascular Diseases. Francesca Colazzo, et al. Mediators Inflamm. 2017;2017:2432958. PMC5592403, Figure 1
Pathway figure: 5-LO pathway: biosynthesis, signaling, and effect on cardiovascular system
